MNXR123940: TRANS-RXN-205.ce

Reaction: PMF (MNXM01) [side 1] + 9-ribosyl-cis-zeatin (MNXM735364) [side 1] = PMF (MNXM01) [side 2] + 9-ribosyl-cis-zeatin (MNXM735364) [side 2]
Mass and charge balanced. Transport between compartments.
Compounds:
- PMF (MNXM01; mnx:PMF), H, charge 1, SMILES [H+]
- 9-ribosyl-cis-zeatin (MNXM735364; chebi:20833), C15H21N5O5, charge 0, SMILES C/C(=C/CNC1=NC=NC2=C1N=CN2[C@@H]1O[C@H](CO)[C@@H](O)[C@H]1O)CO

The same reaction in each source database:
- MetaCyc TRANS-RXN-205: cis-zeatin riboside [outside] + H+ [outside] => cis-zeatin riboside [inside] + H+ [inside]
- ModelSEED rxn27359 (TRANS-RXN-205.ce): H+ [outside] + cis-Zeatin riboside [outside] = H+ [inside] + cis-Zeatin riboside [inside]
